SMPD1: innate immunity interactions
Curated in InnateDB. Organism: Homo sapiens.

SMPD1 interacts with EGR1 (physical association; SMPD1 dna). chromatin immunoprecipitation array, monocyte, peripheral blood, PMID 19374776
SMPD1 interacts with ELAVL1 (physical association; SMPD1 rna). anti bait coimmunoprecipitation, epithelial cell, cervical cancer cell line, PMID 19322201